# (GlcNAc)5 (Ribf)1
KEGG glycan G12245

## Properties
  Mass: 1166.1
  Composition: (GlcNAc)5 (Ribf)1

## Cross-references
  CCSD
  GlyTouCan: G92528ML
  JCGGDB: JCGG-STR015906
